Relations of Homo sapiens IDI2-AS1 in Comparative Toxicogenomics Database, through Pathway Commons

IDI2-AS1 is affected by (-)-epigallocatechin 3-gallate [PMID 22079256]; Aflatoxin B2 alpha [PMID 30157460]; Zinc deficiency [PMID 18593933]; aflatoxin B1 [PMID 27153756]; aristolochic acid A [PMID 33212167]; benzo[a]pyrene [PMID 21632981, 30157460]; butanal [PMID 26079696]; cisplatin [PMID 24036268, 27392435]; isotretinoin [PMID 20436886]; methylisothiazolinone [PMID 31629900]; potassium chromate [PMID 22079256]; progesterone [PMID 18070364]; propanal [PMID 26079696]; silicon dioxide [PMID 25895662]; sodium arsenite [PMID 34032870].